Relations of Homo sapiens LINC01364 in Comparative Toxicogenomics Database, through Pathway Commons

LINC01364 is affected by Lactic Acid [PMID 30851411].